Wnt4 (MGI:MGI:98957)
Organism: Mus musculus
Type: Gene Ontology causal activity model

Annotated activities:
- Wnt4 acts causally upstream of or within anatomical structure development (results in development of radio-carpal joint) [PMID 16818445]
- Wnt4 acts causally upstream of or within smooth muscle cell differentiation (occurs in renal medullary interstitium; results in acquisition of features of smooth muscle cell) [PMID 16546160]
- Wnt4 acts causally upstream of or within metanephros development (results in development of metanephros) [PMID 7990960]
- Wnt4 acts causally upstream of or within negative regulation of gene expression [PMID 11948913]
- Wnt4 acts causally upstream of or within smooth muscle cell differentiation (occurs in metanephros; results in acquisition of features of smooth muscle cell) [PMID 16546160]
- Wnt4 acts causally upstream of or within metanephric nephron development (results in development of metanephros) [PMID 18346943]
- Wnt4 acts causally upstream of or within canonical Wnt signaling pathway (occurs in primary oocyte; occurs in ovary) [PMID 20454446]
- Wnt4 acts causally upstream of or within renal vesicle formation [PMID 16054034]
- Wnt4 acts causally upstream of or within mesenchymal to epithelial transition (occurs in nephrogenic zone) [PMID 21295565]
- Wnt4 acts causally upstream of or within branching involved in ureteric bud morphogenesis [PMID 16054034]
- Wnt4 acts causally upstream of or within regulation of cell-cell adhesion [PMID 20106871]
- Wnt4 acts causally upstream of or within cellular response to starvation [PMID 23260145]
- Wnt4 acts causally upstream of or within cell-cell signaling [PMID 9889131]
- Wnt4 acts causally upstream of or within immature T cell proliferation in thymus (occurs in thymus) [PMID 18617424]
- Wnt4 acts causally upstream of or within cell differentiation (occurs in gonad; results in acquisition of features of Sertoli cell) [PMID 15581876]
- Wnt4 acts causally upstream of or within embryonic epithelial tube formation (results in formation of anatomical entity medullary renal tubule) [PMID 16546160]
- Wnt4 acts causally upstream of or within negative regulation of apoptotic signaling pathway [PMID 20454446]
- Wnt4 acts causally upstream of or within tube morphogenesis [PMID 16546160]
- Wnt4 acts causally upstream of or within metanephric nephron morphogenesis [PMID 19830824]
- Wnt4 acts causally upstream of or within positive regulation of meiotic nuclear division [PMID 20106871]
- Wnt4 acts causally upstream of or within mesonephric tubule development [PMID 20040500]
- Wnt4 acts causally upstream of or within negative regulation of fibroblast growth factor receptor signaling pathway [PMID 16700629]
- Wnt4 acts causally upstream of or within metanephros development [PMID 9889131]
- Wnt4 acts causally upstream of or within kidney morphogenesis [PMID 23362348]
- Wnt4 acts causally upstream of or within non-canonical Wnt signaling pathway [PMID 18617424]
- Wnt4 acts causally upstream of or within signal transduction [PMID 9889131]
- Wnt4 acts causally upstream of or within smooth muscle cell differentiation (occurs in renal medullary interstitium; results in acquisition of features of pericyte) [PMID 16546160]
- Wnt4 acts causally upstream of or within canonical Wnt signaling pathway [PMID 11265645]
- Wnt4 acts causally upstream of or within sex differentiation [PMID 9989404]
- Wnt4 acts causally upstream of or within branching morphogenesis of an epithelial tube [PMID 11948913]
- Wnt4 acts causally upstream of or within male gonad development (results in development of seminiferous cord) [PMID 15581876]
- Wnt4 acts causally upstream of or within negative regulation of cell differentiation (occurs in gonad) [PMID 15581876]
- Wnt4 acts causally upstream of or within oocyte development (occurs in ovary; results in development of primary oocyte) [PMID 20454446]
- Wnt4 acts causally upstream of or within oocyte development (occurs in ovary; results in development of oocyte) [PMID 9989404]
- Wnt4 acts causally upstream of or within mesenchymal to epithelial transition (occurs in metanephros) [PMID 7990960]
- Wnt4 acts causally upstream of or within female gonad development (results in development of ovary) [PMID 20106871]
- Wnt4 acts causally upstream of or within thyroid-stimulating hormone-secreting cell differentiation (occurs in adenohypophysis; results in acquisition of features of thyrotroph) [PMID 18351662]
- Wnt4 acts causally upstream of or within nephron development [PMID 21295565]
- Wnt4 acts causally upstream of or within tertiary branching involved in mammary gland duct morphogenesis [PMID 10733525]
- Wnt4 acts causally upstream of or within hormone metabolic process [PMID 12399432]
- Wnt4 acts causally upstream of or within positive regulation of DNA-templated transcription [PMID 9356179]
- Wnt4 acts causally upstream of or within gamete generation [PMID 15162500]
- Wnt4 acts causally upstream of or within cell fate commitment (occurs in adenohypophysis) [PMID 18351662]
- Wnt4 acts causally upstream of or within paramesonephric duct development (results in development of Mullerian tubercle) [PMID 19830824]
- Wnt4 acts causally upstream of or within renal vesicle induction [PMID 11507767]
- Wnt4 acts causally upstream of or within metanephric tubule formation [PMID 21350016]
- Wnt4 acts causally upstream of or within T cell differentiation in thymus [PMID 11265645]
- Wnt4 acts causally upstream of or within somatotropin secreting cell differentiation (occurs in adenohypophysis; results in acquisition of features of somatotropin secreting cell) [PMID 18351662]
- Wnt4 acts causally upstream of or within smooth muscle cell differentiation (occurs in metanephros; results in acquisition of features of pericyte) [PMID 16546160]
- Wnt4 has protein binding; input Sfrp2 [PMID 9853965]
- Wnt4 has protein binding [PMID 10866835]
- Wnt4 has protein binding; input Lrp5 [PMID 11956231]
- Wnt4 has signaling receptor binding [PMID 9889131]
Other statements:
- Wnt4 (located in extracellular matrix) [PMID 8167409]